# LysW-gamma-L-lysine:2-oxoglutarate 6-aminotransferase
KEGG reaction R09778

Equation
LysW-gamma-L-alpha-aminoadipate 6-semialdehyde + L-Glutamate <=> LysW-gamma-L-lysine + 2-Oxoglutarate

Compounds
  L-Glutamate (C00025, C5H9NO4)
  2-Oxoglutarate (C00026, C5H6O5)
  LysW-gamma-L-alpha-aminoadipate 6-semialdehyde (C19888, C11H17N2O6R)
  LysW-gamma-L-lysine (C19889, C11H20N3O5R)

Substrate-product pairs
  L-Glutamate / 2-Oxoglutarate (RC00006)
  LysW-gamma-L-alpha-aminoadipate 6-semialdehyde / LysW-gamma-L-lysine (RC00062)

Pathways
  Lysine biosynthesis (map00300)
  Metabolic pathways (map01100)
  2-Oxocarboxylic acid metabolism (map01210)
  Biosynthesis of amino acids (map01230)

Modules
  Lysine biosynthesis, mediated by LysW, 2-aminoadipate => lysine (M00031)

Enzymes
  [amino-group carrier protein]-gamma-(L-lysyl)-L-glutamate aminotransferase (EC 2.6.1.118)

Orthologs
  [amino-group carrier protein]-gamma-(L-lysyl/L-ornithyl)-L-glutamate aminotransferase (lysJ, argD, K05830)

Cross-references
  RHEA: 41955
